Malonyl-CoA biosynthesis in Olimarabidopsis pumila (Dwarf rocket) (Arabidopsis griffithiana)

Class: Lipid metabolism

Sub-pathway: malonyl-CoA from acetyl-CoA
Step 1 of 1: Acetyl-coenzyme A carboxylase carboxyl transferase subunit beta, chloroplastic, gene accD, UniProt A4QJU2, EC 2.1.3.15
  N(6)-carboxybiotinyl-L-lysyl-[protein] + acetyl-CoA = N(6)-biotinyl-L-lysyl-[protein] + malonyl-CoA [RHEA:54728]
  Cofactors: Zn(2+)
  Location: Plastid, chloroplast stroma
  Evidence for the pathway: by sequence model
